Reaction: diphosphate + farnesene = farnesyl diphosphate
Not balanced or not checked.

The same reaction in each source database:
- SABIO-RK: trans,trans-Farnesyl diphosphate = Diphosphate + Farnesene

Names: alpha-farnesene synthase
EC numbers: 4.2.3.46 (alpha-farnesene synthase)
Source identifiers: SABIO-RK 13255
MetaNetX MNXR131887
